TMPRSS2: pathway-derived functional interactions
Reactome functional interaction network. Organism: Homo sapiens.

- TMPRSS2 inhibits (-) and is acted on by [activation, inhibition] HAVCR1, NRP1.
- TMPRSS2 is acted on by [activation] ANO1, ANO10, ANO2, ANO3, ANO4, ANO5, ANO6, ANO7, ANO8, ANO9.
- TMPRSS2 is functionally linked, without direction, to [catalysis, inhibition] ACE2, AGRN, GPC1, GPC2, GPC3, GPC4, GPC5, GPC6, HSPG2, SDC1, SDC2, SDC3, SDC4.
- TMPRSS2 is functionally linked, without direction, to [same reaction] FURIN.